MNXR151993: UDP-L-rhamnose:apigenin 7-O-beta-D-glucoside 2''-O-beta-L-rhamnosyltransferase

Reaction: UDP (MNXM1102128) + apigenin 7-O-neohesperidoside (MNXM1371712) = UDP-beta-L-rhamnose (MNXM1104675) + apigenin 7-O-beta-D-glucoside (MNXM2794)
Mass and charge balanced.
EC numbers: 2.4.1.236 (flavanone 7-O-glucoside 2''-O-beta-L-rhamnosyltransferase)

The same reaction in each source database:
- KEGG R06826 (UDP-L-rhamnose:apigenin 7-O-beta-D-glucoside 2''-O-beta-L-rhamnosyltransferase): Apigenin 7-O-beta-D-glucoside + UDP-L-rhamnose <=> Apigenin 7-O-neohesperidoside + UDP
- MetaCyc RXN-9699: UDP-beta-L-rhamnose + apigenin 7-O-beta-D-glucoside => apigenin 7-O-neohesperidoside + UDP + H+
- ModelSEED rxn04641 (UDP-L-rhamnose:apigenin 7-O-beta-D-glucoside 2''-O-beta-L-rhamnosyltransferase; 2''-O-beta-L-rhamnosyltransferase; R06826; UDP-L-rhamnose:apigenin 7-O-beta-D-glucoside; flavanone 7-O-glucoside 2''-O-beta-L-rhamnosyltransferase): UDP-L-rhamnose + Cosmetin = UDP + Rhoifolin
